Curated chemical-gene interactions, Comparative Toxicogenomics Database
Organism: Mus musculus

The compound results in increased expression of mRNA:
- Fscn1 (PMID 22102721)

Interactions in context:
- BMAL1 gene mutant form affects the abundance of the compound (PMID 27056296)
- [[Capsaicin results in increased chemical synthesis of the compound] which results in increased secretion of the compound] promotes the reaction [ENPP2 results in increased chemical synthesis of lysophosphatidic acid] (PMID 19014389)
- [ENPP2 protein co-treated with the compound] results in increased chemical synthesis of lysophosphatidic acid (PMID 19014389)
- [NR5A2 gene mutant form results in increased susceptibility to Dietary Fats] which results in increased abundance of the compound (PMID 29515023)
- the compound results in increased activity of [PAH protein binds to PAH protein binds to PAH protein binds to PAH protein] (PMID 19367645)
- [TP53 protein mutant form results in increased susceptibility to Niclosamide] which results in increased abundance of the compound (PMID 30258081)

Effects on cell and tissue processes:
- [[Pyridostigmine Bromide co-treated with Permethrin] affects cellular lipid metabolic process] which results in decreased abundance of the compound, in Brain (PMID 27984134)
- [elemicin affects cellular response to xenobiotic stimulus] which affects the abundance of the compound, in Plasma (PMID 31468958)
- [elemicin metabolite affects cellular response to xenobiotic stimulus] which affects the abundance of the compound, in Plasma (PMID 31468958)
- Oleic Acid affects the reaction [[elemicin metabolite affects cellular response to xenobiotic stimulus] which affects the abundance of the compound], in Plasma (PMID 31468958)
- [Zearalenone affects glycerophospholipid metabolic process] which results in increased abundance of the compound, in Liver (PMID 34537261)
- [[Aflatoxin M1 co-treated with ochratoxin A] affects metabolic process] which results in increased abundance of the compound, in Kidney (PMID 34126166)
- [ochratoxin A affects metabolic process] which results in increased abundance of the compound, in Kidney (PMID 34126166)
- [[sodium arsenate results in increased abundance of Arsenic] which affects phospholipid metabolic process] which affects the abundance of the compound, in Serum (PMID 37759824)
- [triptolide affects regulation of metabolic process] which results in increased abundance of the compound, in Liver (PMID 32835833)
- [aristolochic acid I affects regulation of primary metabolic process] which affects the abundance of the compound, in Testis (PMID 31009690)

Compound: Lysophosphatidylcholines (MeSH D008244)
